A drug

Properties:
- Formula: C12H11I3N2O4. C7H17NO5. C12H10I3N2O4. Na
- Exact mass: 1472.6632
- Mol weight: 1473.07

Efficacy:
- Diagnostic aid

Interactions:
- DDI search

Name of this drug: Meglumine sodium iodamide
KEGG drug D02036

Classification:
- Anatomical Therapeutic Chemical (ATC) classification > V VARIOUS > V08 CONTRAST MEDIA > V08A X-RAY CONTRAST MEDIA, IODINATED > V08AA Watersoluble, nephrotropic, high osmolar X-ray contrast media > V08AA03 Iodamide

Comment:
- ATC code: V08AA03
- Chemical structure group: DG01174

Cross-references:
- CAS: 58001-89-1
- PubChem: 7849098
- LigandBox: D02036
